Pathway figure: JAK-STAT-3 signaling pathway
Paper: Overview of the STAT-3 signaling pathway in cancer and the development of specific inhibitors. Yuchen Gu, et al. Oncol Lett. 2020 Apr;19(4):2585-2594. PMC7068531, F2
Possible Homo sapiens genes, matched automatically to the figure's text: SOCS3, CCND1, STAT3

Caption: JAK-STAT-3 signaling pathway. Upon cytokine-mediated stimulation of the cell-surface receptor, the JAK protein on the receptor is phosphorylated and recruits STAT-3 monomers. STAT-3 binds to, and is phosphorylated by, JAK. The phosphorylated STAT-3 then dissociates from JAK and binds cytosolic phosphorylated STAT-3 to form a dimer. The STAT-3 dimer translocates into the nucleus and promotes the transcription of downstream genes. STAT-3, signal transducer and activator of transcription-3; JAK, Janus kinase; c-Myc, MYC proto-oncogene bHLH transcription factor; Bcl-xL, BCL2-like 1; Bcl-2, BCL2 apoptosis regulator; VEGF, vascular endothelial growth factor; PIAS, protein inhibitors of activated STATs; SOCS, suppressors of cytokine signaling.
